Text mining of the figure suggests these Homo sapiens genes: TLR4, GRK2, TLR9, TLR3, STAT1, STAT3, IRF1

Caption: Schematic diagram of the regulatory role of GRK2 in TLRs-mediated signaling pathways for iNOS expression in microglial cells. GRK2 positively regulates not only the expression/activation of IRF1 but the activation of STAT1/3, leading to the induction of iNOS transcription. See text for details.
Paper: Regulatory Role of GRK2 in the TLR Signaling-Mediated iNOS Induction Pathway in Microglial Cells. Sailesh Palikhe, et al. Front Pharmacol. 2019;10:59. PMC6369205, FIGURE 11
Pathway figure: Regulatory role of GRK2 in TLRs-mediated signaling pathways for iNOS expression in microglial cells
